Schematic model illustrating the PI3K/AKT pathway associated with CCRL25/CCR9-induced malignant biological behavior in SACC
CCL25/CCR9 interaction promotes the malignant behavior of salivary adenoid cystic carcinoma via the PI3K/AKT signaling pathway. Songling Chai, et al. PeerJ. 2022;10:e13844. PMC9394511, F9

CCL25 acts on CCR9, a G protein-coupled receptor located on the SACC cell membrane, resulting in activation of the G protein and release of the Gβγ subunit, thereby activating the PI3K/AKT signaling pathway. Vercirnon is a CCR9 inhibitor, and LY294002 is a blocker of the PI3K/AKT pathway. PI3K/AKT pathway activation can upregulate the mitochondrial-mediated anti-apoptotic factor BCL2, thus inhibiting caspase 3-dependent tumor cell apoptosis. Furthermore, CCL25 activation of the PI3K/AKT pathway leads to an increase in the expression of the cell cycle regulatory protein cyclin D1 and the protooncogene c-Myc, thus promoting the proliferation of tumor cells. Furthermore, the activation of the PI3K/AKT pathway activates its downstream transcription factor SLUG, leading to regulation of the expression of EMT-related factors (E-cadherin and vimentin) and ECM degradation-related factors (MMPs), which enhances the migration and invasion abilities of SACC cells.

Possible Homo sapiens genes, matched automatically to the figure's text: CCL25, CCR9, BCL2, BAX, CCND1, CDH1
